Biotin biosynthesis in Gluconobacter oxydans (strain 621H) (Gluconobacter suboxydans)

Class: Cofactor biosynthesis

Sub-pathway: biotin from 7,8-diaminononanoate
Step 2 of 2: Biotin synthase, gene bioB (GOX2031), UniProt Q5FPC9, EC 2.8.1.6
  (4R,5S)-dethiobiotin + (sulfur carrier)-SH + 2 reduced [2Fe-2S]-[ferredoxin] + 2 S-adenosyl-L-methionine = (sulfur carrier)-H + biotin + 2 5'-deoxyadenosine + 2 L-methionine + 2 oxidized [2Fe-2S]-[ferredoxin] [RHEA:22060]
  Cofactors: [4Fe-4S] cluster, [2Fe-2S] cluster
  Function: Catalyzes the conversion of dethiobiotin (DTB) to biotin by the insertion of a sulfur atom into dethiobiotin via a radical-based mechanism.
  Evidence for the pathway: by sequence model
